Complex: PAR3-PATJ-PALS1 complex
Species: Canis lupus familiaris
Database: CORUM
Description: The authors found that endogenous Par3 and PATJ were both coimmunoprecipitated with Myc-PALS1. Collectively, these data indicate that the Crb-PALS1-PATJ and Par3-Par6-aPKC complexes can associate with one another through a PALS1-Par6 interaction.
Synonyms: PAR3-PATJ-MPP5 complex
Functions: anisotropic cell growth; axis specification; cell-cell junction assembly; plasma membrane; cell junction
Cell line: MDCK cells
Purification: anti tag coimmunoprecipitation
Reference: PMID 12545177

Subunits (3):
- PALS1 (protein associated with LIN7 1, MAGUK p55 family member): Membrane palmitoylated protein 5
- PARD3 (par-3 family cell polarity regulator): Par-3 family cell polarity regulator
- PATJ (PATJ crumbs cell polarity complex component): PATJ, crumbs cell polarity complex component
